# 1-O-(alk-1-enyl)-glycero-3-phospho-L-serine

SwissLipids class SLM:000001170.
Abbreviation: LPS(P-)
Synonyms: Lysophosphatidylserine (P-)
Parent class: Monoalkylglycero-3-phospho-L-serine
Formula: C8H14NO8PR
SMILES: [NH3+][C@@H](COP([O-])(=O)OCC(O)COC=C[*])C([O-])=O
ChEBI: CHEBI:78881
Subclasses: 1-O-(alk-1Z-enyl)-sn-glycero-3-phospho-L-serine
Lipid structures in the class: 16